Pathway: LPS lipid A biosynthesis
Organism: Rhodospirillum rubrum (strain ATCC 11170 / ATH 1.1.1 / DSM 467 / LMG 4362 / NCIMB 8255 / S1)

Class: Bacterial outer membrane biogenesis

Member: Bifunctional protein GlmU, gene glmU (Rru_A3030), UniProt Q2RPX0, EC 2.7.7.23, 2.3.1.157
  alpha-D-glucosamine 1-phosphate + acetyl-CoA = N-acetyl-alpha-D-glucosamine 1-phosphate + CoA + H(+) [RHEA:13725]
  N-acetyl-alpha-D-glucosamine 1-phosphate + UTP + H(+) = UDP-N-acetyl-alpha-D-glucosamine + diphosphate [RHEA:13509]
  Cofactors: Mg(2+)
  Location: Cytoplasm
  Evidence for the pathway: by sequence model
